MNXR183398: an aldopyranose:NADP+ 1-oxidoreductase

Reaction: Aldono-1,5-lactone (MNXM1100357) + NADPH (MNXM738702) = Aldopyranose (MNXM1100362) + NADP(+) (MNXM5)
Not balanced or not checked.
Compounds:
- Aldono-1,5-lactone (MNXM1100357; seedM:cpd31228), C5H7O5*, charge 0, SMILES [*]C1OC(=O)C(O)C(O)C1O
- NADPH (MNXM738702; chebi:57783), C21H26N7O17P3, charge -4, SMILES NC(=O)C1=CN([C@@H]2O[C@H](COP(=O)([O-])OP(=O)([O-])OC[C@H]3O[C@@H](N4C=NC5=C4N=CN=C5N)[C@H](OP(=O)([O-])[O-])[C@@H]3O)[C@@H](O)[C@H]2O)C=CC1
- Aldopyranose (MNXM1100362; seedM:cpd31259)
- NADP(+) (MNXM5; chebi:58349), C21H25N7O17P3, charge -3, SMILES NC(=O)C1=CC=C[N+]([C@@H]2O[C@H](COP(=O)([O-])OP(=O)([O-])OC[C@H]3O[C@@H](N4C=NC5=C4N=CN=C5N)[C@H](OP(=O)([O-])[O-])[C@@H]3O)[C@@H](O)[C@H]2O)=C1

The same reaction in each source database:
- ModelSEED rxn40227 (an aldopyranose:NADP+ 1-oxidoreductase): NADP + Aldopyranose = NADPH + H+ + Aldono-1,5-lactone
